Organism: Azobacteroides pseudotrichonymphae genomovar. CFP2

Sub-pathway: phosphatidylethanolamine from CDP-diacylglycerol
Step 2 of 2: Phosphatidylserine decarboxylase proenzyme, gene psd (CFPG_540), UniProt B6YRI1, EC 4.1.1.65
  a 1,2-diacyl-sn-glycero-3-phospho-L-serine + H(+) = a 1,2-diacyl-sn-glycero-3-phosphoethanolamine + CO2 [RHEA:20828]
  Cofactors: pyruvate
  Location: Cell membrane; Peripheral membrane protein
  Function: Catalyzes the formation of phosphatidylethanolamine (PtdEtn) from phosphatidylserine (PtdSer).
  Evidence for the pathway: by sequence model

Pathway: phosphatidylethanolamine biosynthesis (phospholipid metabolism) in Azobacteroides pseudotrichonymphae genomovar. CFP2.
